Tetrahydrofolate interconversion in Streptococcus pneumoniae (strain Taiwan19F-14)

Class: One-carbon metabolism

Member: Formate--tetrahydrofolate ligase, gene fhs (SPT_0999), UniProt C1CR74, EC 6.3.4.3
  (6S)-5,6,7,8-tetrahydrofolate + formate + ATP = (6R)-10-formyltetrahydrofolate + ADP + phosphate [RHEA:20221]
  Evidence for the pathway: by sequence model
Member: Serine hydroxymethyltransferase, gene glyA (SPT_1076), UniProt C1CRE4, EC 2.1.2.1
  (6R)-5,10-methylene-5,6,7,8-tetrahydrofolate + glycine + H2O = (6S)-5,6,7,8-tetrahydrofolate + L-serine [RHEA:15481]
  Cofactors: pyridoxal 5'-phosphate
  Location: Cytoplasm
  Evidence for the pathway: by sequence model
